The Putative Tmie Gentamiein Uptake Mechanosensitive Channel (Tmie) Family (TC 9.A.30)
============================================================

Transporter Classification Database family. Class 9: Incompletely Characterized Transport Systems; subclass 9.A: Recognized transporters of unknown biochemical mechanism.

The circling (cir/cir) mouse is a spontaneous model of deafness due to deletion of a 40-kb genomic region that includes the transmembrane inner ear (tmie) gene. In addition to being deaf, cir/cir mice exhibit abnormal behaviors including circling and hyperactivity. Park et al (2013) investigated differences between 3-day old (that is, before hair-cell degeneration) cir/cir and phenotypically normal ( /cir) mice and the reason underlying the degeneration of the inner ear structure of cir/cir mice. To this end, they used gentamicin, gentamicin-Texas red conjugate, and FM1-43 to investigate mechanotransducer channel activity in the hair cells of cir/cir mice. These compounds are presumed to enter hair cells through the mechanotransducer channel. Although the structure of the inner ear of /cir mice was equivalent to that of cir/cir mice, the hair cells of cir/cir mice (unlike /cir) did not take up gentamicin, gentamicin-Texas red conjugate, or FM1-43. These findings suggest that hair cells in cir/cir mice demonstrate abnormal maturation and mechanotransduction. In addition, the results indicated that tmie is required for maturation and maintenance of hair cells.

Mechanotransduction channels in hair cells are gated by tip links. Zhao et al. 2014 showed that the transmembrane inner ear protein, TMIE, forms a ternary complex with the tip-link component PCDH15 and its binding partner TMHS/LHFPL5. Alternative splicing of the PCDH15 cytoplasmic domain regulates formation of this ternary complex. Transducer currents are abolished by a homozygous Tmie-null mutation, and subtle Tmie mutations that disrupt interactions between TMIE and tip links affect transduction, suggesting that TMIE is an essential component of the hair cell's mechanotransduction machinery that functionally couples the tip link to the transduction channel. The multisubunit composition of the transduction complex and the regulation of complex assembly by alternative splicing is likely critical for regulating channel properties in different hair cells and along the cochlea's tonotopic axis (Zhao et al. 2014).